EC 2.1.1.348: mRNA m6A methyltransferase (BRENDA) (part 1 of 2)
Synonyms: ALKBH5, FIP, FTO, IME4, m6A methyltransferase, m6A MTase, m6A RNA methylase methyltransferase-like 3, m6A RNA methyltransferase, methyltransferase like 3, methyltransferase-like 14, methyltransferase-like 3, METTL14, METTL3, MettL3-MettL14 complex, Mettl3-Mettl14 methyltransferase complex, METTL3/METTL14, MTA, MTA2, N6-adenosine-methyltransferase, RNA m6A methyltransferase, RNA N6-methyladenosine methyltransferase, RNA N6-methyladenosine methyltransferase-like 3, YTHDF2

Protein:
- Arabidopsis thaliana, Danio rerio, Drosophila melanogaster, Mus musculus, Saccharomyces cerevisiae, Homo sapiens, Chlorocebus aethiops, Chlorocebus sabaeus [Yue 2015, Bartosovic 2017, Chen 2018, Wang 2017, Hao 2019]
- cultivar Zhonghua 11; Oryza sativa [Zhang 2019]
- mettl3 (F1R777) (subunit METTL3); Danio rerio [Ping 2014]
- METTL3 (Q86U44); Homo sapiens [Lin 2016, Patil 2016, Miao 2019, Wanna-Udom 2020, Cai 2018, Selberg 2019, Yu 2020, Alarcon 2015, Xia 2019]
- METTL3 (Q86U44), METTL14 (Q9HCE5); Homo sapiens [Liu 2015]
- METTL3 (Q86U44), METTL14 (Q9HCE5) (Q86U44 i.e. catalytic subunit METTL3, Q9HCE5 i.e non-catalytic subunit METTL14); Homo sapiens [Schwartz 2014, Ping 2014, Li 2016, Li 2017, Feng 2018, Wang 2016a, Liu 2014, Wang 2016b, Du 2018, Huang 2018]
- METTL3 (Q86U44), METTL14 (Q9HCE5) (Q86U44: METTL3, N6-adenosine-methyltransferase 70 kDa subunit. Q9HCE5: METTL14, N6-adenosine-methyltransferase non-catalytic subunit); Homo sapiens [Nakano 2020, Woodcock 2019, Yu 2018]
- Mettl3 (Q8C3P7); Mus musculus [Geula 2015, Xie 2019, Zhang 2018, Dorn 2019, Lee 2019, Wang 2019, Wu 2018]
- Mettl3 (Q8C3P7), Mettl14 (Q3UIK4) (Q8C3P7: METTL3, N6-adenosine-methyltransferase 70 kDa subunit. Q3UIK4: METTL14, N6-adenosine-methyltransferase non-catalytic subunit); Mus musculus [Yao 2018, Kobayashi 2018]

Natural substrates and products:
- S-adenosyl-L-methionine + adenine in mRNA -> S-adenosyl-L-homocysteine + N6-methyladenine in mRNA; Homo sapiens, Oryza sativa [Wang 2016a, Chen 2018, Zhang 2019]
- S-adenosyl-L-methionine + adenine in RNA -> S-adenosyl-L-homocysteine + N6-methyladenine in RNA; Homo sapiens, Chlorocebus sabaeus [Lin 2016, Liu 2015, Alarcon 2015, Wang 2017, Hao 2019]

Substrates and products:
- both METTL3 and METTL14 preferentially methylate RNA substrates containing the consensus sequence GGACU. RNA probes containing consensus sequence GGAUU show a 10- to 60fold decrease in methylation. The combination of METTL3/METTL14 exhibits slightly higher activity towards probe with sequence GGACU in the stem than probe with sequence GGACU in the loop; Homo sapiens [Liu 2014]
- consensus sequence for methylation of RNA is GGACU. The single transition mutation, GGACU to GGAUU, is sufficient to significantly reduce methylation levels; Homo sapiens [Wang 2016a]
- in WTAP- and METTL3 intronic binding clusters, the RNA motifs AGGACU and UGUGGACU are enriched. The highest scoring motif found in both WTAP- and METTL3-binding clusters is UUAGGACU. In addition, AGGAC, UGGAC, and AGACUAA are also highly enriched in WTAP, METTL3 and WTAP/METTL3 overlay clusters, respectively; Homo sapiens [Ping 2014]
- in the enzyme complex, METTL3 primarily functions as the catalytic core, while METTL14 serves as an RNA-binding platform; Homo sapiens [Wang 2017]
- no activity with RNA probe 5-GGGCUGGGCUGGGCUGGGCU-3; Homo sapiens [Wang 2017]
- the enzyme preferentially methylates substrates containing the consensus sequence Pu[G>A]m6AC[U>A>C], but exhibit no obvious preference to the stem-loop structure for N6-methyladenine deposition; Homo sapiens [Liu 2015]
- S-adenosyl-L-methionine + 5-GGACUGGACUGGACUGGACU-3 -> S-adenosyl-L-homocysteine + 5-GGm6ACUGGm6ACUGGm6ACUGGm6ACU-3; Homo sapiens [Wang 2017]
- S-adenosyl-L-methionine + adenine in 5'-UACACUCGAUCU-GGACU-AAAGCUGCUC -> homocysteine + 5'-UACACUCGAUCU-GG-(N6-methyl)ACU-AAAGCUGCUC; Homo sapiens [Wang 2016a]
- S-adenosyl-L-methionine + adenine in mRNA -> S-adenosyl-L-homocysteine + N6-methyladenine in mRNA; Homo sapiens [Liu 2014]
- S-adenosyl-L-methionine + adenine in mRNA -> S-adenosyl-L-homocysteine + N6-methyladenine in mRNA (MettL3-MettL14 complex is a sequence-specific DNA adenine methyltransferase active on single-strand and unpaired DNA in vitro); Homo sapiens [Woodcock 2019]
- S-adenosyl-L-methionine + adenine in mRNA -> S-adenosyl-L-homocysteine + N6-methyladenine in mRNA (Myc is a direct target of m6A in gaematopoietic stem cells); Mus musculus [Lee 2019]

Activators (+):
- methyl 6-methylpiperidine-3-carboxylate; Homo sapiens [Selberg 2019]
- methyl piperazine-2-carboxylate (potent activator); Homo sapiens [Selberg 2019]
- methyl piperidine-3-carboxylate; Homo sapiens [Selberg 2019]
- tert-butyl 6-methylpiperidine-3-carboxylate; Homo sapiens [Selberg 2019]

Inhibitors (-):
- S-adenosyl-L-homocysteine; Homo sapiens [Selberg 2019]
- sinefungin; Homo sapiens [Selberg 2019]

IC50:
- 0.00236 mM for sinefungin (pH and temperature not specified in the publication); Homo sapiens [Selberg 2019]
- 0.281 mM for S-adenosyl-L-homocysteine (pH and temperature not specified in the publication); Homo sapiens [Selberg 2019]

Function:
- drug target (METTL3 is probably involved in pancreatic carcinogenesis. It could eventually be a prognostic marker or a therapeutic target for pancreatic cancer); Homo sapiens [Xia 2019]
- drug target (METTL3 may be an effective therapeutic target for bone tissue repair and regeneration); Homo sapiens [Yu 2020]
- drug target (activators of METTL3-14-WTAP can be potential anticancer agents against glioblastoma); Homo sapiens [Selberg 2019]
- drug target (m6A modification may be a target for antivirals of enterovirus 71 (EV71)); Chlorocebus aethiops [Hao 2019]
- drug target (targeting m6A through its writer enzyme METTL3 may represent a therapeutic strategy for managing maladaptive cardiac hypertrophy and remodeling during the progression of heart failure); Mus musculus [Dorn 2019]
- drug target (the enzyme (METTL3) contributes to transforming growth factor-beta-induced epithelial-mesenchymal transition of lung cancer cells through the regulation of JUNB. The significance of the regulation for m6A RNA modification in the important step of cancer progression provides the possibility to develop therapeutic strategies for the treatment of cancer metastasis); Homo sapiens [Wanna-Udom 2020]
- drug target (the enzyme (METTL3) may be a therapeutic target which is potential to be used for the treatment of human osteosarcoma); Homo sapiens [Miao 2019]
- malfunction (METTL3 knockdown in MIA PaCa-2 and BxPC-3 cells decreases RNA m6A modifications. Cell proliferation, invasion, and migration are decreased by METTL3 knockdown in cancerous cell lines); Homo sapiens [Xia 2019]
- malfunction (METTL3 knockdown induces maladaptive eccentric remodeling and leads to morphological and functional signs of heart failure); Mus musculus [Dorn 2019]
- malfunction (METTL3 knockdown significantly changes HSP70, HSP60, and HSP27 mRNA expression in HepG2 cells using siRNA. mRNA lifetime is not impacted. Knockdown of METTL3 changes the methylation patterns of heat shock proteins transcript); Homo sapiens [Yu 2018]
- malfunction (conditional knockout of the m6A methyltransferase Mettl3 in bone marrow mesenchymal stem cells induces pathological features of osteoporosis in mice. Mettl3 loss-of-function results in impaired bone formation, incompetent osteogenic differentiation potential and increased marrow adiposity. Knockout of Mettl3 reduces the translation efficiency of mesenchymal stem cell lineage allocator Pth1r, and disrupts the PTH-induced osteogenic and adipogenic responses in vivo); Mus musculus [Wu 2018]
- malfunction (deleting the enzyme (Mettl3) from the adult haematopoietic system leads to an accumulation of haematopoietic stem cell in the bone marrow and marked reduction of reconstitution potential due to a blockage of haematopoietic stem cell differentiation. Deleting Mettl3 from myeloid cells using Lysm-cre does not impact myeloid cell number or function. m6A sequencing reveals 2073 genes with significant m6A modification in haematopoietic stem cells); Mus musculus [Lee 2019]
- malfunction (depleting METTL3 in mouse hippocampus reduces memory consolidation ability, yet unimpaired learning outcomes can be achieved if adequate training is given or the m6A methyltransferase function of METTL3 is restored); Mus musculus [Zhang 2018]
- malfunction (depletion of isoforms METTL3 and METTL14 leads to apoptosis in cancer cells); Mus musculus [Yue 2015]
- malfunction (enzyme depletion reduces the binding of DGCR8 to pri-miRNAs and results in the global reduction of mature miRNAs and concomitant accumulation of unprocessed pri-miRNAs); Homo sapiens [Alarcon 2015]
- malfunction (enzyme knockdown drastically reduces hepatocellular carcinoma cell proliferation, migration, and colony formation in vitro. Enzyme knockout remarkably suppresses hepatocellular carcinoma tumorigenicity and lung metastasis in vivo); Homo sapiens [Chen 2018]
- malfunction (enzyme knockdown results in decreased enterovirus 71 replication); Chlorocebus sabaeus [Hao 2019]
- malfunction (enzyme knockdown results in early degeneration of microspores at the vacuolated pollen stage and simultaneously causes abnormal meiosis in prophase I. Loss of enzyme function disrupts the m6A modifications of threonine protease and NTPase genes during sporogenesis by directly binding to them and leads to microspores being degenerate at the early microspore stage); Oryza sativa [Zhang 2019]
- malfunction (hepatocyte-specific knockout of the enzyme (METTL3) in mice fed a high-fat diet improves insulin sensitivity and decreases fatty acid synthesis. Furthermore, mechanism analysis demonstrates that METTL3 silence decreases the m6A methylated and total mRNA level of fatty acid synthase (Fasn), subsequently inhibits fatty acid metabolism); Mus musculus [Xie 2019]
- malfunction (specific depletion of Mettl3 in dendritic cell results in impaired phenotypic and functional maturation of dendritic cells, with decreased expression of costimulatory molecules CD40, CD80 and cytokine IL-12, and reduced ability to stimulate T cell responses both in vitro and in vivo); Mus musculus [Wang 2019]
- malfunction (the accumulation of phenotypic hematopoietic stem cells in Mettl3-deficient mice is most likely due to a loss of hematopoietic stem cell quiescence); Mus musculus [Yao 2018]
- metabolism (the enzyme methylates pri-miRNAs, marking them for recognition and processing by the RNA binding protein DGCR8. The enzyme is required for basal expression of the vast majority of miRNAs in these cancerous and non-cancerous cells); Homo sapiens [Alarcon 2015]
- physiological function (METTL14 and m6A methyltransferase METTL3 form a stable heterodimer core complex of METTL3-14 that functions in cellular m6A deposition on mammalian nuclear RNAs. WTAP, a mammalian splicing factor, can interact with this complex and affect this methylation. Knockdown of cellular METTL3, METTL14, and WTAP decreases the m6A level in polyadenylated RNA by about 30%, 40%, and 50% in HeLa cells, respectively, and about 20%, 35%, and 42% in HEK-293FT cells, respectively); Homo sapiens [Liu 2014]
- physiological function (METTL3 associates with ribosomes and promotes translation in the cytoplasm. METTL3 depletion inhibits translation, and both wild-type and catalytically inactive METTL3 promote translation when tethered to a reporter mRNA. METTL3 enhances mRNA translation through an interaction with the translation initiation machinery); Homo sapiens [Lin 2016]
- physiological function (METTL3 knockdown leads to a significant downregulation of 3' terminal exons. Demethylase FTO and METTL3 act reciprocally in the regulation of alternative splicing and 3' untranslated region expression); Homo sapiens [Bartosovic 2017]
- physiological function (METTL3-mediated N6-methyladenosine mRNA modification enhances long-term memory consolidation); Mus musculus [Zhang 2018]
- physiological function (Mettl3-Mettl14 methyltransferase complex regulates the quiescence of adult hematopoietic stem cells. It functions through promoting the expression of genes that maintain hematopoietic stem cell quiescence); Mus musculus [Yao 2018]
- physiological function (Mettl3-mediated m6A RNA methylation regulates the fate of bone marrow mesenchymal stem cells and osteoporosis. Mettl3 overexpression in mesenchymal stem cells protects the mice from estrogen deficiency-induced osteoporosis. Parathyroid hormone/Pth1r (parathyroid hormone receptor-1) signaling axis is an important downstream pathway for m6A regulation in mesenchymal stem cells); Mus musculus [Wu 2018]
- physiological function (Mettl3-mediated mRNA m6A methylation promotes dendritic cell activation and function. Role for Mettl3-mediated m6A modification in increasing translation of certain immune transcripts for physiological promotion of dendritic cell activation and dendritic cell-based T cell response. Mettl3-mediated m6A of CD40, CD80 and TLR4 signaling adaptor Tirap transcripts enhances their translation in dendritic cells for stimulating T cell activation, and strengthening TLR4/NF-kappaB signaling-induced cytokine production); Mus musculus [Wang 2019]
- physiological function (N6-methyladenosine (m6A) transferase METTL3 is as a regulator for terminating murine naive pluripotency. Mettl3 knockout preimplantation epiblasts and naive embryonic stem cells are depleted for N6-methyladenosine in mRNAs, yet are viable. They fail to adequately terminate their naive state and undergo aberrant and restricted lineage priming at the postimplantation stage, which leads to early embryonic lethality. N6-methyladenosine predominantly and directly reduces mRNA stability); Mus musculus [Geula 2015]
- physiological function (Wilms' tumor 1-associating protein (WTAP) interacts with METTL3 and METTL14, and is required for their localization into nuclear speckles enriched with pre-mRNA processing factors and for catalytic activity of the m6A methyltransferase in vivo. In the absence of WTAP, the RNA-binding capability of METTL3 is strongly reduced. In addition, WTAP and METTL3 regulate expression and alternative splicing of genes involved in transcription and RNA processing); Homo sapiens [Ping 2014]
- physiological function (catalytic subunit METTL3 interacts in a dense network of proteins. Presence of WTAP (Wilms' tumor associated protein), METTL14 and protein KIAA1429 are required for methylation. WTAP-dependent methylation sites are located at internal positions in transcripts, are topologically static across a variety of systems, and are inversely correlated with mRNA stability. WTAP-independent sites form at the first transcribed base as part of the cap structure, and are present at thousands of sites, forming a layer of transcriptome complexity); Homo sapiens [Schwartz 2014]
- physiological function (in the m6A methyltransferase complex, METTL3 primarily functions as the catalytic core, while METTL14 serves as an RNA-binding platform); Homo sapiens [Wang 2016b]
- physiological function (isoforms METTL3 and METTL4 are required for normal embryogenesis); Danio rerio [Yue 2015]
- physiological function (isoforms METTL3 and METTL4 regulate stem cell differentiation and reprogramming. Isoform METTL3 regulates circadian periods); Mus musculus [Yue 2015]
- physiological function (knockdown of methyltransferase like 3 (METTL3) impairs X-inactive specific transcript-mediated gene silencing. X-inactive specific transcript XIST mediates the transcriptional silencing of genes on the X chromosome. YTH domain containing 1 (YTHDC1) preferentially recognizes m6A residues on XIST and is required for XIST function); Homo sapiens [Patil 2016]
- physiological function (m6A RNA methylation by METTL3 regulates heat shock protein gene expression); Homo sapiens [Yu 2018]
- physiological function (methylation at m6A by METTL3/METTL14 facilitates the methylation of m5C by NSUN2, and vice versa. NSUN2-mediated m5C and METTL3/METTL14-mediated m6A methylation synergistically enhance p21 expression at the translational level, leading to elevated expression of p21 in oxidative stress-induced cellular senescence); Homo sapiens [Li 2017]
- physiological function (methylation of adenosine at the N6 position by methyltransferase like 3 (METTL3)-METTL14 complex post-transcriptionally regulates hepatic P450s expression); Homo sapiens [Nakano 2020]
- physiological function (morpholino-mediated knockdown targeting Wilms' tumor 1-associating protein WTAP and/or METTL3 in zebrafish embryos causes tissue differentiation defects and increases apoptosis); Danio rerio [Ping 2014]
- physiological function (overexpression of the enzyme significantly promotes hepatocellular carcinoma growth both in vitro and in vivo. The enzyme represses suppressor of cytokine signalling 2 expression in hepatocellular carcinoma through an N6-methyladenosine-reader protein YTHDF2-dependent mechanism); Homo sapiens [Chen 2018]
- physiological function (the RNA methyltransferase complex of WTAP, METTL3, and METTL14 regulates mitotic clonal expansion in adipogenesis); Mus musculus [Kobayashi 2018]
- physiological function (the enzyme (METTL3) contributes to transforming growth factor-beta-induced epithelial-mesenchymal transition of lung cancer cells through the regulation of JUNB); Homo sapiens [Wanna-Udom 2020]
- physiological function (the enzyme (METTL3) cooperates with demethylase ALKBH5 to regulate osteogenic differentiation through NF-kappaB signaling. METTL3 positively regulates expression of MYD88, a critical upstream regulator of NF-kappaB signaling, by facilitating m6A methylation modification to MYD88-RNA, subsequently inducing the activation of NF-kappaB, a repressor of osteogenesis, and therefore suppressing osteogenic progression. The METTL3-mediated m6A methylation is dynamically reversed by the demethylase ALKBH5); Homo sapiens [Yu 2020]
- physiological function (the enzyme (METTL3) inhibits hepatic insulin sensitivity via N6-methyladenosine modification of Fasn mRNA and promoting fatty acid metabolism); Mus musculus [Xie 2019]
- physiological function (the enzyme (METTL3) interacts with viral RNA-dependent RNA polymerase 3D and induces enhanced sumoylation and ubiquitination of the 3D polymerase that boosts viral replication. The host m6A modification complex interacts with viral proteins to modulate enterovirus 71 (EV71) replication); Chlorocebus aethiops [Hao 2019]
- physiological function (the enzyme (METTL3) is involved in RNA metabolism through N6-methyladenosine modification. The oncoprotein HBXIP up-regulates METTL3 by inhibiting the expression of tumor suppressor let-7g in breast cancer. METTL3 increases the expression of HBXIP, forming a positive feedback loop of HBXIP/let-7g/METTL3/HBXIP in breast cancer cells); Homo sapiens [Cai 2018]
- physiological function (the enzyme (METTL3) promotes osteosarcoma progression by regulating the m6A level of lymphoid enhancer binding factor 1 (LEF1) and activating Wnt/beta-catenin signaling pathway); Homo sapiens [Miao 2019]
- physiological function (the enzyme (METTL3) promotes pancreatic cancer cell proliferation and invasion. High METTL3 expression is associated with high pathological stage. Survival is better in patients with low METTL3 expression compared with those with high MTTL3 expression); Homo sapiens [Xia 2019]
- physiological function (the enzyme METTL3 controls cardiac homeostasis, function, stress responses and hypertrophy); Mus musculus [Dorn 2019]
- physiological function (the enzyme interacts with viral RNA-dependent RNA polymerase 3D and induces enhanced sumoylation and ubiquitination of the 3D polymerase that boosts viral replication); Chlorocebus sabaeus [Hao 2019]
- physiological function (the enzyme is essential for rice male gametogenesis); Oryza sativa [Zhang 2019]
- physiological function (the enzyme is essential for viability and required for Notch signaling during oogenesis); Drosophila melanogaster [Yue 2015]
- physiological function (the enzyme is required for embryonic development , normal growth patterns, apical dominance, and plant development); Arabidopsis thaliana [Yue 2015]
- physiological function (the enzyme is required for meiosis and sporulation); Saccharomyces cerevisiae [Yue 2015]
- physiological function (the enzyme plays a key role of m6A in governing haematopoietic stem cell differentiation); Mus musculus [Lee 2019]
- physiological function (the enzyme promotes translation of certain mRNAs including epidermal growth factor receptor and the Hippo pathway effector TAZ in human cancer cells. The enzyme enhances translation of target mRNAs by recruiting eIF3 to the translation initiation complex. The enzyme promotes growth, survival, and invasion of human lung cancer cells); Homo sapiens [Lin 2016]
- physiological function (the levels of m6A and METTL3 are up-regulated in human dental pulp cells stimulated by lipopolysaccharide. METTL3 depletion decreases the expression of inflammatory cytokines and the phosphorylation of IKKalpha/beta, p65 and IkappaBalpha in the NF-kappaB signalling pathway as well as p38, ERK and JNK in the MAPK signalling pathway in lipopolysaccharide-induced dental pulp cells. The vast number of genes affected by METTL3 depletion is associated with the inflammatory response. METTL3 knockdown facilitates the expression of MyD88S, a splice variant of MyD88 that inhibits inflammatory cytokine production); Homo sapiens [Feng 2018]

References:
[Yue 2015] Yue, Y.; Liu, J.; He, C. RNA N6-methyladenosine methylation in post-transcriptional gene expression regulation (2015), Genes Dev., 29, 1343-1355 .
[Bartosovic 2017] Bartosovic, M.; Molares, H.C.; Gregorova, P.; Hrossova, D.; Kudla, G.; Vanacova, S. N6-methyladenosine demethylase FTO targets pre-mRNAs and regulates alternative splicing and 3-end processing (2017), Nucleic Acids Res., 45, 11356-11370 .
[Schwartz 2014] Schwartz, S.; Mumbach, M.R.; Jovanovic, M.; Wang, T.; Maciag, K.; Bushkin, G.G.; Mertins, P.; Ter-Ovanesyan, D.; Habib, N.; Cacchiarelli, D.; Sanjana, N.E.; Freinkman, E.; Pacold, M.E.; Satija, R.; Mikkelsen, T.S.; Hacohen, N.; Zhang, F.; Carr, S.A.; Lander, E.S.; Regev, A. Perturbation of m6A writers reveals two distinct classes of mRNA methylation at internal and 5 sites (2014), Cell Rep., 8, 284-296 .
[Ping 2014] Ping, X.L.; Sun, B.F.; Wang, L.; Xiao, W.; Yang, X.; Wang, W.J.; Adhikari, S.; Shi, Y.; Lv, Y.; Chen, Y.S.; Zhao, X.; Li, A.; Yang, Y.; Dahal, U.; Lou, X.M.; Liu, X.; Huang, J.; Yuan, W.P.; Zhu, X.F.; Cheng, T.; Zhao, Y.L.; Wang, X.; Rendtlew Danielsen, J.M.; Liu, F.; Yang, Y.G. Mammalian WTAP is a regulatory subunit of the RNA N6-methyladenosine methyltransferase (2014), Cell Res., 24, 177-189 .
[Li 2016] Li, F.; Kennedy, S.; Hajian, T.; Gibson, E.; Seitova, A.; Xu, C.; Arrowsmith, C.H.; Vedadi, M. A radioactivity-based assay for screening human m6A-RNA methyltransferase, METTL3-METTL14 complex, and demethylase ALKBH5 (2016), J. Biomol. Screen., 21, 290-297 .
[Li 2017] Li, Q.; Li, X.; Tang, H.; Jiang, B.; Dou, Y.; Gorospe, M.; Wang, W. NSUN2-mediated m5C methylation and METTL3/METTL14-mediated m6A methylation cooperatively enhance p21 translation (2017), J. Cell. Biochem., 118, 2587-2598 .
[Feng 2018] Feng, Z.; Li, Q.; Meng, R.; Yi, B.; Xu, Q. METTL3 regulates alternative splicing of MyD88 upon the lipopolysaccharide-induced inflammatory response in human dental pulp cells (2018), J. Cell. Mol. Med., 22, 2558-2568 .
[Lin 2016] Lin, S.; Choe, J.; Du, P.; Triboulet, R.; Gregory, R.I. The m(6)A methyltransferase METTL3 promotes translation in human cancer cells (2016), Mol. Cell, 62, 335-345 .
[Wang 2016a] Wang, P.; Doxtader, K.A.; Nam, Y. Structural basis for cooperative function of Mettl3 and Mettl14 methyltransferases (2016), Mol. Cell, 63, 306-317 .
[Liu 2014] Liu, J.; Yue, Y.; Han, D.; Wang, X.; Fu, Y.; Zhang, L.; Jia, G.; Yu, M.; Lu, Z.; Deng, X.; Dai, Q.; Chen, W.; He, C. A METTL3-METTL14 complex mediates mammalian nuclear RNA N6-adenosine methylation (2014), Nat. Chem. Biol., 10, 93-95 .
[Wang 2016b] Wang, X.; Feng, J.; Xue, Y.; Guan, Z.; Zhang, D.; Liu, Z.; Gong, Z.; Wang, Q.; Huang, J.; Tang, C.; Zou, T.; Yin, P. Structural basis of N(6)-adenosine methylation by the METTL3-METTL14 complex (2016), Nature, 534, 575-578 .
[Patil 2016] Patil, D.P.; Chen, C.K.; Pickering, B.F.; Chow, A.; Jackson, C.; Guttman, M.; Jaffrey, S.R. m(6)A RNA methylation promotes XIST-mediated transcriptional repression (2016), Nature, 537, 369-373 .
[Du 2018] Du, Y.; Hou, G.; Zhang, H.; Dou, J.; He, J.; Guo, Y.; Li, L.; Chen, R.; Wang, Y.; Deng, R.; Huang, J.; Jiang, B.; Xu, M.; Cheng, J.; Chen, G.Q.; Zhao, X.; Yu, J. SUMOylation of the m6A-RNA methyltransferase METTL3 modulates its function (2018), Nucleic Acids Res., 46, 5195-5208 .
[Huang 2018] Huang, J.; Dong, X.; Gong, Z.; Qin, L.; Yang, S.; Zhu, Y.; Wang, X.; Zhang, D.; Zou, T.; Yin, P.; Tang, C. Solution structure of the RNA recognition domain of METTL3-METTL14 N6-methyladenosine methyltransferase (2018), Protein Cell, 10, 272-284.
[Geula 2015] Geula, S.; Moshitch-Moshkovitz, S.; Dominissini, D.; Mansour, A.; Kol, N.; Salmon-Divon, M.; Hershkovitz, V.; Peer, E.; Mor, N.; Manor, Y.; Ben-Haim, M.; Eyal, E.; Yunger, S.; Pinto, Y.; Jaitin, D.; Viukov, S.; Rais, Y.; Krupalnik, V.; Chomsky, E.; Zerbib, M.; Maza, I.; Rechavi, Y.; Massarwa, R.; Hanna, S.; Amit, I.; Levanon, E.Y.; Amariglio, N.; Stern-Ginossar, N.; Novershtern, N.; Rechavi, G.; Hanna, J.H. m6A mRNA methylation facilitates resolution of naive pluripotency toward differentiation (2015), Science, 347, 1002-1006 .
[Miao 2019] Miao, W.; Chen, J.; Jia, L.; Ma, J.; Song, D. The m6A methyltransferase METTL3 promotes osteosarcoma progression by regulating the m6A level of LEF1 (2019), Biochem. Biophys. Res. Commun., 516, 719-725 .
[Xie 2019] Xie, W.; Ma, L.; Xu, Y.; Wang, B.; Li, S. METTL3 inhibits hepatic insulin sensitivity via N6-methyladenosine modification of Fasn mRNA and promoting fatty acid metabolism (2019), Biochem. Biophys. Res. Commun., 518, 120-126 .
[Wanna-Udom 2020] Wanna-Udom, S.; Terashima, M.; Lyu, H.; Ishimura, A.; Takino, T.; Sakari, M.; Tsukahara, T.; Suzuki, T. The m6A methyltransferase METTL3 contributes to transforming growth factor-beta-induced epithelial-mesenchymal transition of lung cancer cells through the regulation of JUNB (2020), Biochem. Biophys. Res. Commun., 524, 150-155 .
[Nakano 2020] Nakano, M.; Ondo, K.; Takemoto, S.; Fukami, T.; Nakajima, M. Methylation of adenosine at the N6 position post-transcriptionally regulates hepatic P450s expression (2020), Biochem. Pharmacol., 171, 113697 .
[Cai 2018] Cai, X.; Wang, X.; Cao, C.; Gao, Y.; Zhang, S.; Yang, Z.; Liu, Y.; Zhang, X.; Zhang, W.; Ye, L. HBXIP-elevated methyltransferase METTL3 promotes the progression of breast cancer via inhibiting tumor suppressor et-7g (2018), Cancer Lett., 415, 11-19 .
[Woodcock 2019] Woodcock, C.; Yu, D.; Hajian, T.; Li, J.; Huang, Y.; Dai, N.; Correa, I.J.; Wu, T.; Vedadi, M.; Zhang, X.; Cheng, X. Human MettL3-MettL14 complex is a sequence-specific DNA adenine methyltransferase active on single-strand and unpaired DNA in vitro (2019), Cell Discov., 5, 63 .
[Selberg 2019] Selberg, S.; Blokhina, D.; Aatonen, M.; Koivisto, P.; Siltanen, A.; Mervaala, E.; Kankuri, E.; Karelson, M. Discovery of small molecules that activate RNA methylation through cooperative binding to the METTL3-14-WTAP complex active site (2019), Cell Rep., 26, 3762-3771 .
[Zhang 2018] Zhang, Z.; Wang, M.; Xie, D.; Huang, Z.; Zhang, L.; Yang, Y.; Ma, D.; Li, W.; Zhou, Q.; Yang, Y.G.; Wang, X.J. METTL3-mediated N6-methyladenosine mRNA modification enhances long-term memory consolidation (2018), Cell Res., 28, 1050-1061 .
[Yao 2018] Yao, Q.; Sang, L.; Lin, M.; Yin, X.; Dong, W.; Gong, Y.; Zhou, B. Mettl3-Mettl14 methyltransferase complex regulates the quiescence of adult hematopoietic stem cells (2018), Cell Res., 28, 952-954 .
[Dorn 2019] Dorn, L.E.; Lasman, L.; Chen, J.; Xu, X.; Hund, T.J.; Medvedovic, M.; Hanna, J.H.; van Berlo, J.H.; Accornero, F. The N6-methyladenosine mRNA methylase METTL3 controls cardiac homeostasis and hypertrophy (2019), Circulation, 139, 533-545 .
[Chen 2018] Chen, M.; Wie, L.; Law, C.T.; Tsang, F.H.; Shen, J.; Cheng, C.L.; Tsang, L.H.; Ho, D.W.; Chiu, D.K.; Lee, J.M.; Wong, C.C.; Ng, I.O.; Wong, C.M. RNA N6-methyladenosine methyltransferase-like 3 promotes liver cancer progression through YTHDF2-dependent posttranscriptional silencing of SOCS2 (2018), Hepatology, 67, 2254-2270 .
[Liu 2015] Liu, J.; Yue, Y.; He, C. Preparation of human nuclear RNA m6A methyltransferases and demethylases and biochemical characterization of their catalytic activity (2015), Methods Enzymol., 560, 117-130 .
[Yu 2020] Yu, J.; Shen, L.; Liu, Y.; Ming, H.; Zhu, X.; Chu, M.; Lin, J. The m6A methyltransferase METTL3 cooperates with demethylase ALKBH5 to regulate osteogenic differentiation through NF-kappaB signaling (2020), Mol. Cell. Biochem., 463, 203-210 .
[Kobayashi 2018] Kobayashi, M.; Ohsugi, M.; Sasako, T.; Awazawa, M.; Umehara, T.; Iwane, A.; Kobayashi, N.; Okazaki, Y.; Kubota, N.; Suzuki, R.; Waki, H.; Horiuchi, K.; Hamakubo, T.; Kodama, T.; Aoe, S.; Tobe, K.; Kadowaki, T.; Ueki, K. The RNA methyltransferase complex of WTAP, METTL3, and METTL14 regulates mitotic clonal expansion in adipogenesis (2018), Mol. Cell. Biol., 38, e00116-18 .
[Lee 2019] Lee, H.; Bao, S.; Qian, Y.; Geula, S.; Leslie, J.; Zhang, C.; Hanna, J.H.; Ding, L. Stage-specific requirement for Mettl3-dependent m6A mRNA methylation during haematopoietic stem cell differentiation (2019), Nat. Cell Biol., 21, 700-709 .
[Wang 2019] Wang, H.; Hu, X.; Huang, M.; Liu, J.; Gu, Y.; Ma, L.; Zhou, Q.; Cao, X. Mettl3-mediated mRNA m6A methylation promotes dendritic cell activation (2019), Nat. Commun., 10, 1898 .
[Wu 2018] Wu, Y.; Xie, L.; Wang, M.; Xiong, Q.; Guo, Y.; Liang, Y.; Li, J.; Sheng, R.; Deng, P.; Wang, Y.; Zheng, R.; Jiang, Y.; Ye, L.; Chen, Q.; Zhou, X.; Lin, S.; Yuan, Q. Mettl3-mediated m6A RNA methylation regulates the fate of bone marrow mesenchymal stem cells and osteoporosis (2018), Nat. Commun., 9, 4772 .
[Alarcon 2015] Alarcon, C.R.; Lee, H.; Goodarzi, H.; Halberg, N.; Tavazoie, S.F. N6-methyladenosine marks primary microRNAs for processing. (2015), Nature, 519, 482-485 .
[Wang 2017] Wang, X.; Feng, J.; Xue, Y.; Guan, Z.; Zhang, D.; Liu, Z.; Gong, Z.; Wang, Q.; Huang, J.; Tang, C.; Zou, T.; Yin, P. Corrigendum Structural basis of N6-adenosine methylation by the METTL3-METTL14 complex (2017), Nature, 542, 260 .
[Hao 2019] Hao, H.; Hao, S.; Chen, H.; Chen, Z.; Zhang, Y.; Wang, J.; Wang, H.; Zhang, B.; Qiu, J.; Deng, F.; Guan, W. N6-methyladenosine modification and METTL3 modulate enterovirus 71 replication (2019), Nucleic Acids Res., 47, 362-374 .
[Xia 2019] Xia, T.; Wu, X.; Cao, M.; Zhang, P.; Shi, G.; Zhang, J.; Lu, Z.; Wu, P.; Cai, B.; Miao, Y.; Jiang, K. The RNA m6A methyltransferase METTL3 promotes pancreatic cancer cell proliferation and invasion (2019), Pathol. Res. Pract., 215, 152666 .
[Zhang 2019] Zhang, F.; Zhang, Y.C.; Liao, J.Y.; Yu, Y.; Zhou, Y.F.; Feng, Y.Z.; Yang, Y.W.; Lei, M.Q.; Bai, M.; Wu, H.; Chen, Y.Q. The subunit of RNA N6-methyladenosine methyltransferase OsFIP regulates early degeneration of microspores in rice. (2019), PLoS Genet., 15, e1008120 .
[Yu 2018] Yu, J.; Li, Y.; Wang, T.; Zhong, X. Modification of N6-methyladenosine RNA methylation on heat shock protein expression (2018), PLoS ONE, 13, e0198604 .